Organism: Bacillus thuringiensis (strain Al Hakam)

Sub-pathway: 2-hydroxy-3-oxobutyl phosphate from D-ribulose 5-phosphate
Step 1 of 1: Riboflavin biosynthesis protein RibBA, gene ribBA (BALH_3727), UniProt A0RIB3, EC 4.1.99.12, 3.5.4.25
  D-ribulose 5-phosphate = (2S)-2-hydroxy-3-oxobutyl phosphate + formate + H(+) [RHEA:18457]
  GTP + 4 H2O = 2,5-diamino-6-hydroxy-4-(5-phosphoribosylamino)-pyrimidine + formate + 2 phosphate + 3 H(+) [RHEA:23704]
  Cofactors: Mg(2+), Mn(2+), Zn(2+)
  Evidence for the pathway: by sequence model

Sub-pathway: 5-amino-6-(D-ribitylamino)uracil from GTP
Step 1 of 4: Riboflavin biosynthesis protein RibBA, gene ribBA (BALH_3727), UniProt A0RIB3, EC 4.1.99.12, 3.5.4.25
  D-ribulose 5-phosphate = (2S)-2-hydroxy-3-oxobutyl phosphate + formate + H(+) [RHEA:18457]
  GTP + 4 H2O = 2,5-diamino-6-hydroxy-4-(5-phosphoribosylamino)-pyrimidine + formate + 2 phosphate + 3 H(+) [RHEA:23704]
  Cofactors: Mg(2+), Mn(2+), Zn(2+)
  Function: Catalyzes the conversion of D-ribulose 5-phosphate to formate and 3,4-dihydroxy-2-butanone 4-phosphate.
  Function: Catalyzes the conversion of GTP to 2,5-diamino-6-ribosylamino-4(3H)-pyrimidinone 5'-phosphate (DARP), formate and pyrophosphate.
  Evidence for the pathway: by sequence model

Sub-pathway: riboflavin from 2-hydroxy-3-oxobutyl phosphate and 5-amino-6-(D-ribitylamino)uracil
Step 1 of 2: 6,7-dimethyl-8-ribityllumazine synthase, gene ribH (BALH_3728), UniProt A0RIB4, EC 2.5.1.78
  (2S)-2-hydroxy-3-oxobutyl phosphate + 5-amino-6-(D-ribitylamino)uracil = 6,7-dimethyl-8-(1-D-ribityl)lumazine + phosphate + 2 H2O + H(+) [RHEA:26152]
  Evidence for the pathway: by sequence model

Pathway: riboflavin biosynthesis (cofactor biosynthesis) in Bacillus thuringiensis (strain Al Hakam).
